EC 4.1.99.25: L-tryptophan isonitrile synthase (BRENDA)
MetaCyc pathways: 12-epi-fischerindole biosynthesis; 12-epi-hapalindole biosynthesis; 3-[(E)-2-isocyanoethenyl]-1H-indole biosynthesis; hapalindole H biosynthesis

Protein in uncultured organism: Q108L3 [Brady 2005a, Brady 2005b]
Natural substrates and products in uncultured organism: L-tryptophan + D-ribulose 5-phosphate -> (2S)-3-(1H-indol-3-yl)-2-isocyanopropanoate + hydroxyacetone + formaldehyde + phosphate + H2O (the enzyme catalyzes the biosynthesis of the isocyanide-containing antibiotic(2S)-3-(1H-indol-3-yl)-2-isocyanopropanoate (i.e. L-tryptophan isonitrile)) [Brady 2005a, Brady 2005b]
Substrates and products in uncultured organism: L-tryptophan + D-ribulose 5-phosphate -> (2S)-3-(1H-indol-3-yl)-2-isocyanopropanoate + hydroxyacetone + formaldehyde + phosphate + H2O ((2S)-3-(1H-indol-3-yl)-2-isocyanopropanoate i.e. L-tryptophan isonitrile, hydroxyacetone i.e. 1-hydroxypropan-2-one) [Brady 2005a, Brady 2005b]
Function in uncultured organism: metabolism (the enzyme catalyzes the biosynthesis of the isocyanide-containing antibiotic(2S)-3-(1H-indol-3-yl)-2-isocyanopropanoate) [Brady 2005a, Brady 2005b]
Cloning in uncultured organism: heterologous expression of DNA extracted directly from environmental samples (environmental DNA, eDNA) in Escherichia coli [Brady 2005a, Brady 2005b]
Names used in uncultured organism: isnA [Brady 2005a, Brady 2005b]

Protein in Fischerella ambigua: ambI1 (V5TF65) [Hillwig 2014]
Natural substrates and products in Fischerella ambigua: L-tryptophan + D-ribulose 5-phosphate -> (2S)-3-(1H-indol-3-yl)-2-isocyanopropanoate + hydroxyacetone + formaldehyde + phosphate + H2O (key enzyme in ambiguine biosynthesis) [Hillwig 2014]
Substrates and products in Fischerella ambigua: L-tryptophan + D-ribulose 5-phosphate -> (2S)-3-(1H-indol-3-yl)-2-isocyanopropanoate + hydroxyacetone + formaldehyde + phosphate + H2O ((2S)-3-(1H-indol-3-yl)-2-isocyanopropanoate i.e. L-tryptophan isonitrile, hydroxyacetone i.e. 1-hydroxypropan-2-one. According to the proposed mechanism, the enzyme forms an imine intermediate composed of linked L-tryptophan and D-ribulose 5-phosphate, followed by loss of the phosphate group and formation of a beta-keto imine and keto-enol tautomerization. This is followed by a C-C bond cleavage, the release of hydroxyacetone, and a retro aldol type reaction that releases formaldehyde and forms the final product) [Hillwig 2014]
Function in Fischerella ambigua: metabolism (key enzyme in ambiguine biosynthesis) [Hillwig 2014]
Cloning in Fischerella ambigua: overexpressed as N-His tagged protein in Escherichia coli [Hillwig 2014]

Protein in Xenorhabdus nematophila: pvcA (D3V9Q4) [Chang 2017]
Natural substrates and products in Xenorhabdus nematophila: L-tryptophan + D-ribulose 5-phosphate -> (2S)-3-(1H-indol-3-yl)-2-isocyanopropanoate + hydroxyacetone + formaldehyde + phosphate + H2O (the enzyme is involved in the biosynthetic pathways for vinyl isocyanides) [Chang 2017]
Substrates and products in Xenorhabdus nematophila: L-tryptophan + D-ribulose 5-phosphate -> (2S)-3-(1H-indol-3-yl)-2-isocyanopropanoate + hydroxyacetone + formaldehyde + phosphate + H2O ((2S)-3-(1H-indol-3-yl)-2-isocyanopropanoate i.e. L-tryptophan isonitrile, hydroxyacetone i.e. 1-hydroxypropan-2-one) [Chang 2017]
Function in Xenorhabdus nematophila: metabolism (the enzyme is involved in the biosynthetic pathways for vinyl isocyanides) [Chang 2017]
Names used in Xenorhabdus nematophila: isnA [Chang 2017]

Protein in Fischerella ambigua UTEX1903: ambI1 (V5TF65) [Hillwig 2014]
Natural substrates and products in Fischerella ambigua UTEX1903: L-tryptophan + D-ribulose 5-phosphate -> (2S)-3-(1H-indol-3-yl)-2-isocyanopropanoate + hydroxyacetone + formaldehyde + phosphate + H2O (key enzyme in ambiguine biosynthesis) [Hillwig 2014]
Substrates and products in Fischerella ambigua UTEX1903: L-tryptophan + D-ribulose 5-phosphate -> (2S)-3-(1H-indol-3-yl)-2-isocyanopropanoate + hydroxyacetone + formaldehyde + phosphate + H2O ((2S)-3-(1H-indol-3-yl)-2-isocyanopropanoate i.e. L-tryptophan isonitrile, hydroxyacetone i.e. 1-hydroxypropan-2-one. According to the proposed mechanism, the enzyme forms an imine intermediate composed of linked L-tryptophan and D-ribulose 5-phosphate, followed by loss of the phosphate group and formation of a beta-keto imine and keto-enol tautomerization. This is followed by a C-C bond cleavage, the release of hydroxyacetone, and a retro aldol type reaction that releases formaldehyde and forms the final product) [Hillwig 2014]

References:
[Hillwig 2014] Hillwig, M.; Zhu, Q.; Liu, X. Biosynthesis of ambiguine indole alkaloids in cyanobacterium Fischerella ambigua (2014), ACS Chem. Biol., 9, 372-377 .
[Brady 2005a] Brady, S.; Clardy, J. Systematic investigation of the Escherichia coli metabolome for the biosynthetic origin of an isocyanide carbon atom (2005), Angew. Chem. Int. Ed. Engl., 44, 7045-7048 .
[Brady 2005b] Brady, S.; Clardy, J. Cloning and heterologous expression of isocyanide biosynthetic genes from environmental DNA (2005), Angew. Chem. Int. Ed. Engl., 44, 7063-7065 .
[Chang 2017] Chang, W.; Sanyal, D.; Huang, J.; Ittiamornkul, K.; Zhu, Q.; Liu, X. In vitro stepwise reconstitution of amino acid derived vinyl isocyanide biosynthesis detection of an elusive intermediate (2017), Org. Lett., 19, 1208-1211 .